Drug: Calcium phosphate, tribasic (NF)
KEGG drug D03303

[Properties]
* Formula: 3PO4. 5Ca. OH
* Exact mass: 501.6760
* Mol weight: 502.31

[Efficacy]
* Supplement (calcium)

[Class]
* Gastrointestinal agent
* DG01980  Calcium

[Classification]
* Anatomical Therapeutic Chemical (ATC) classification > A ALIMENTARY TRACT AND METABOLISM > A12 MINERAL SUPPLEMENTS > A12A CALCIUM > A12AA Calcium > A12AA01 Calcium phosphate
* Drug groups > Gastrointestinal agent > DG01980  Calcium > DG00134  Calcium phosphate

[Comment]
* ATC code: A12AA01
* Chemical structure group: DG00134
* Product (DG00134): D00937<JP>

[Cross-references]
* CAS: 12167-74-7
* PubChem: 17397454
* LigandBox: D03303
